Glycogen biosynthesis in Actinoplanes missouriensis

Class: Glycan biosynthesis

Member: Maltokinase, gene mak1, UniProt Q7WUM3, EC 2.7.1.175
  D-maltose + ATP = alpha-maltose 1-phosphate + ADP + H(+) [RHEA:31915] PMID:8690081
  Regulation: Inhibited by EDTA.
  Function: Catalyzes the ATP-dependent phosphorylation of maltose to maltose 1-phosphate. Only maltose acts effectively as phosphoryl-group acceptor, but maltotriose, maltotetraose, maltopentaose, and maltohexaose show a weak potential to replace maltose. ATP is not replaceable as phosphoryl-group donor.
